Cladribine
Homo sapiens, Comparative Toxicogenomics Database, MeSH D017338

Cladribine results in increased activity of protein:
- CASP3, CASP6, CASP8, CASP9 (PMID 11672427)
- CASP7 (PMID 12948851)

Cladribine results in increased cleavage of protein:
- LMNB1, PARP1 (PMID 15582267)
- CASP8 (PMID 15516989)

Cladribine results in increased expression of mRNA:
- CDKN1A, PTEN (PMID 21801466)
- IL4 (PMID 9751108)

Cladribine results in increased expression of protein:
- CXCL8, TNF (PMID 10540334)

Cladribine results in decreased expression of protein:
- BCL2 (PMID 15582267)

Cladribine results in decreased expression of mRNA:
- DNMT1 (PMID 21801466)

Cladribine results in decreased methylation of promoter:
- PTEN (PMID 21801466)

Cladribine results in increased phosphorylation of protein:
- STAT3 (PMID 21679466)

Cladribine affects the activity of protein:
- TP53 (PMID 35435491)

Cladribine metabolite affects the activity of protein:
- TP53 (PMID 35435491)

Interactions in context:
- BCL2 affects the reaction [Cladribine results in increased cleavage of and results in increased activity of CASP9 protein] (PMID 15516989)
- BCL2 inhibits the reaction [Cladribine results in increased cleavage of and results in increased activity of CASP3 protein] (PMID 15516989)
- BCL2 inhibits the reaction [Cladribine results in increased cleavage of CASP8 protein] (PMID 15516989)
- [Cladribine co-treated with Cyclophosphamide co-treated with Mitoxantrone] results in decreased expression of BCL2 protein (PMID 15582267)
- [Cladribine co-treated with Cyclophosphamide] results in decreased expression of BCL2 protein (PMID 15582267)
- Cladribine promotes the reaction [Bendamustine Hydrochloride results in decreased expression of BIRC3 protein] (PMID 12948851)
- Cladribine promotes the reaction [Bendamustine Hydrochloride results in increased activity of CASP3 protein] (PMID 12948851)
- Cladribine results in increased cleavage of and results in increased activity of CASP3 protein (PMID 15516989)
- Cladribine promotes the reaction [Bendamustine Hydrochloride results in increased activity of CASP6 protein] (PMID 12948851)
- Cladribine promotes the reaction [Bendamustine Hydrochloride results in increased activity of CASP7 protein] (PMID 12948851)
- benzoylcarbonyl-aspartyl-glutamyl-valyl-aspartyl-fluoromethyl ketone inhibits the reaction [Cladribine results in increased cleavage of CASP8 protein] (PMID 15516989)
- Cladribine promotes the reaction [Bendamustine Hydrochloride results in increased activity of CASP8 protein] (PMID 12948851)
- [Valproic Acid co-treated with Cladribine] results in increased cleavage of CASP8 protein (PMID 19006566)
- Cladribine promotes the reaction [Bendamustine Hydrochloride results in increased activity of CASP9 protein] (PMID 12948851)
- Cladribine results in increased cleavage of and results in increased activity of CASP9 protein (PMID 15516989)
- Cladribine promotes the reaction [Resveratrol results in increased expression of CDKN1A mRNA] (PMID 21801466)
- Resveratrol promotes the reaction [Cladribine results in increased expression of CDKN1A mRNA] (PMID 21801466)
- Cladribine promotes the reaction [Bendamustine Hydrochloride results in decreased expression of DAXX protein] (PMID 12948851)
- Cladribine promotes the reaction [Bendamustine Hydrochloride results in increased localization of DIABLO protein] (PMID 12948851)
- Cholecalciferol promotes the reaction [Cladribine results in decreased expression of DNMT1 mRNA] (PMID 21801466)
- Cladribine promotes the reaction [Cholecalciferol results in decreased expression of DNMT1 mRNA] (PMID 21801466)
- KMT2A gene mutant form results in increased susceptibility to Cladribine (PMID 14712291)
- [Cladribine co-treated with Cyclophosphamide co-treated with Mitoxantrone] results in decreased expression of LMNB1 protein (PMID 15582267)
- [Cladribine co-treated with Cyclophosphamide] results in decreased expression of LMNB1 protein (PMID 15582267)
- [Cladribine co-treated with Cyclophosphamide co-treated with Mitoxantrone] results in decreased expression of PARP1 protein (PMID 15582267)
- [Cladribine co-treated with Cyclophosphamide] results in decreased expression of PARP1 protein (PMID 15582267)
- Cladribine promotes the reaction [Bendamustine Hydrochloride results in decreased expression of PAWR protein] (PMID 12948851)
- Cholecalciferol promotes the reaction [Cladribine results in increased expression of PTEN mRNA] (PMID 21801466)
- Cholecalciferol promotes the reaction [Cladribine results in increased methylation of PTEN promoter] (PMID 21801466)
- Cladribine promotes the reaction [Cholecalciferol results in decreased methylation of PTEN promoter] (PMID 21801466)
- Cladribine promotes the reaction [Cholecalciferol results in increased expression of PTEN mRNA] (PMID 21801466)
- Resveratrol promotes the reaction [Cladribine results in decreased methylation of PTEN promoter] (PMID 21801466)
- Cladribine promotes the reaction [Bendamustine Hydrochloride results in decreased expression of XIAP protein] (PMID 12948851)

Effects on cell and tissue processes:
- Cladribine results in increased apoptotic DNA fragmentation, in Jurkat Cells (PMID 15516989)
- Cladribine results in increased apoptotic DNA fragmentation, in T-Lymphocytes, Cell Line, Tumor (PMID 15516989)
- Acetylcysteine inhibits the reaction [Valproic Acid promotes the reaction [Cladribine results in increased apoptotic process]], in B-Lymphocytes, Tumor Cells, Cultured (PMID 19006566)
- BCL2 inhibits the reaction [Cladribine results in increased apoptotic process], in Jurkat Cells (PMID 11672427, 15516989)
- benzyloxycarbonyl-isoleucyl-glutamyl-threonyl-aspartic acid fluoromethyl ketone inhibits the reaction [Valproic Acid promotes the reaction [Cladribine results in increased apoptotic process]], in B-Lymphocytes, Tumor Cells, Cultured (PMID 19006566)
- [Cladribine co-treated with Cyclophosphamide co-treated with Mitoxantrone] results in increased apoptotic process, in Blood Cells (PMID 15582267)
- [Cladribine co-treated with Cyclophosphamide] results in increased apoptotic process, in Blood Cells (PMID 15582267)
- [Cladribine co-treated with DNASE1L3] results in increased apoptotic process, in Lung, Cell Line, Tumor (PMID 21720004)
- Cladribine results in increased apoptotic process, in Jurkat Cells (PMID 11672427, 15516989, 9619762)
- Cladribine results in increased apoptotic process, in Tumor Cells, Cultured (PMID 9619762)
- Cladribine results in increased apoptotic process, in Blood Cells (PMID 15582267, 9676749)
- Cladribine results in increased apoptotic process, in B-Lymphocytes, Tumor Cells, Cultured (PMID 19006566, 9498714)
- Cladribine results in increased apoptotic process, in U937 Cells (PMID 11672427)
- Cladribine results in increased apoptotic process, in B-Lymphocytes, Cell Line, Tumor (PMID 11672427)
- [Simvastatin co-treated with Cladribine] results in increased apoptotic process, in Lymphocytes, Tumor Cells, Cultured (PMID 20499237)
- Valproic Acid promotes the reaction [Cladribine results in increased apoptotic process], in B-Lymphocytes, Tumor Cells, Cultured (PMID 19006566)
- Cladribine results in decreased cell cycle, in Plasma Cells, Cell Line, Tumor (PMID 21679466)
- Cladribine results in increased cell death, in Thorax, Cell Line, Tumor (PMID 24518598)
- Cladribine results in increased cell death, in Lung, Cell Line, Tumor (PMID 24518598)
- Cladribine results in decreased cell population proliferation, in Plasma Cells, Cell Line, Tumor (PMID 21679466)
- Cholecalciferol promotes the reaction [Cladribine results in increased positive regulation of cell death], in MCF-7 Cells (PMID 21801466)
- Cladribine promotes the reaction [Cholecalciferol results in increased positive regulation of cell death], in MCF-7 Cells (PMID 21801466)
- Cladribine promotes the reaction [Resveratrol results in increased positive regulation of cell death], in MCF-7 Cells (PMID 21801466)
- Cladribine promotes the reaction [Tretinoin results in increased positive regulation of cell death], in MCF-7 Cells (PMID 21801466)
- Cladribine results in increased positive regulation of cell death, in Mammary Glands, Human, Cell Line, Tumor (PMID 21801466)
- Tretinoin promotes the reaction [Cladribine results in increased positive regulation of cell death], in MCF-7 Cells (PMID 21801466)
- BCL2 inhibits the reaction [Cladribine results in decreased regulation of mitochondrial membrane potential], in Jurkat Cells (PMID 15516989)
- Cladribine results in decreased regulation of mitochondrial membrane potential, in Jurkat Cells (PMID 11672427, 15516989)
- Cladribine results in decreased regulation of mitochondrial membrane potential, in U937 Cells (PMID 11672427)
- Cladribine results in decreased regulation of mitochondrial membrane potential, in B-Lymphocytes, Cell Line, Tumor (PMID 11672427)
- Cladribine results in decreased regulation of mitochondrial membrane potential, in T-Lymphocytes, Cell Line, Tumor (PMID 15516989)
- Acetylcysteine inhibits the reaction [[Valproic Acid co-treated with Cladribine] results in increased response to oxidative stress], in B-Lymphocytes, Tumor Cells, Cultured (PMID 19006566)
- [Valproic Acid co-treated with Cladribine] results in increased response to oxidative stress, in B-Lymphocytes, Tumor Cells, Cultured (PMID 19006566)
